# DNA damage-inducible transcript 4-like protein
KEGG ortholog K26232
Symbol: DDIT4L, CHRB

[Functional classification]
- KEGG Orthology (KO) > Brite Hierarchies > Protein families: genetic information processing > Membrane trafficking
- Membrane trafficking > Autophagy > Other autophagy associated proteins > Others

[Genes in model organisms]
- Homo sapiens (human): DDIT4L
- Mus musculus (house mouse): Ddit4l
- Drosophila melanogaster (fruit fly): chrb, scyl
- Rattus norvegicus (rat): Ddit4l

[References]
- Shoshani T et al. Identification of a novel hypoxia-inducible factor 1-responsive gene, RTP801, involved in apoptosis. Mol Cell Biol 22:2283-93 (2002) doi:10.1128/MCB.22.7.2283-2293.2002
- Scuderi A et al. scylla and charybde, homologues of the human apoptotic gene RTP801, are required for head involution in Drosophila. Dev Biol 291:110-22 (2006) doi:10.1016/j.ydbio.2005.12.014
